Fatty acid biosynthesis in Xanthomonas oryzae pv. oryzae (strain MAFF 311018)

Class: Lipid metabolism

Member: Acyl carrier protein, gene acpP (XOO0807), UniProt Q2P7B5
  Location: Cytoplasm
  Function: Carrier of the growing fatty acid chain in fatty acid biosynthesis.
  Evidence for the pathway: by sequence model
Member: 3-hydroxydecanoyl-[acyl-carrier-protein] dehydratase, gene fabA (XOO0692), UniProt Q2P7N0, EC 4.2.1.59, 5.3.3.14
  a (3R)-hydroxyacyl-[ACP] = a (2E)-enoyl-[ACP] + H2O [RHEA:13097]
  (3R)-hydroxydecanoyl-[ACP] = (2E)-decenoyl-[ACP] + H2O [RHEA:41860]
  (2E)-decenoyl-[ACP] = (3Z)-decenoyl-[ACP] [RHEA:23568]
  Location: Cytoplasm
  Function: Necessary for the introduction of cis unsaturation into fatty acids. Catalyzes the dehydration of (3R)-3-hydroxydecanoyl-ACP to E-(2)-decenoyl-ACP and then its isomerization to Z-(3)-decenoyl-ACP. Can catalyze the dehydratase reaction for beta-hydroxyacyl-ACPs with saturated chain lengths up to 16:0, being most active on intermediate chain length.
  Evidence for the pathway: by sequence model
Member: Beta-ketoacyl-[acyl-carrier-protein] synthase III, gene fabH (XOO0803), UniProt Q2P7B9, EC 2.3.1.180
  malonyl-[ACP] + acetyl-CoA + H(+) = 3-oxobutanoyl-[ACP] + CO2 + CoA [RHEA:12080]
  Location: Cytoplasm
  Evidence for the pathway: by sequence model
Member: Enoyl-[acyl-carrier-protein] reductase [NADH], gene fabV (XOO0026), UniProt Q2P9J6, EC 1.3.1.9, 1.3.1.44
  a 2,3-saturated acyl-[ACP] + NAD(+) = a (2E)-enoyl-[ACP] + NADH + H(+) [RHEA:10240] PMID:22039545
  a 2,3-saturated acyl-CoA + NAD(+) = a (2E)-enoyl-CoA + NADH + H(+) [RHEA:18177] PMID:22039545
  Evidence for the pathway: curator inference
